The experimental workflow for proteomics
Macrophage Proteomic Profiling Reveals Divergent TLR4-Dependent and -Independent Responses to Kdo2-Lipid A and Lipid IVa. Jiraphorn Issara-Amphorn, et al. Life (Basel). 2026 May;16(5). PMC13208710, F4

Schematic overview of the experimental workflow for proteomics. iBMDMs were treated with indicated conditions. All the cell lysates were collected at the same time to make sure that cells were the same age. Cells were lysed, and the protein samples were processed with sample preparation for mass spectrometry analysis. Following the analysis, mass spectrometry raw files were analyzed using Proteome Discoverer 3.1, then the analysis results were exported and the DEP selection, volcano plot, GO analysis, and pathway analysis were performed using R packages. Created in BioRender. Nita-Lazar, A. (2026) https://BioRender.com/k46grl5
